Ligand: Colec12
Organism: Mus musculus
Protein name: Collectin-12

Receptors in cell-cell communication lists:
- Lair1 (Leukocyte-associated immunoglobulin-like receptor 1): listed by ConnectomeDB2025; inferred from the human pair; PMID 34260887
- Pilra (Paired immunoglobulin-like type 2 receptor alpha): listed by ConnectomeDB2025; inferred from the human pair; PMID 22396535